# ARHGEF17
Type: protein
Organism: Homo sapiens
Identifier: Q96PE2
Protein name: Rho guanine nucleotide exchange factor 17

Curated causal relations that act on it:
TTK (Dual specificity protein kinase TTK) down-regulates the activity of ARHGEF17 by phosphorylation.
  Evidence (PMID 26953350; Homo sapiens): Because Mps1 also phosphorylates ARHGEF17, the Mps1–ARHGEF17 complex is short lived and promotes its own dissociation, which in turn releases Mps1 and ARHGEF17 from the kinetochore. ARHGEF17 and Mps1 interact during mitosis and Mps1 phosphorylates ARHGEF17.